Transport, Outer Membrane Porin in an organism that the file does not name (part 1 of 2)
Subsystem of OptFlux repository model Nmb_iTM560, a genome-scale metabolic model of an organism that the file does not name. It holds 239 reactions and 3 genes.
The model file names no subsystems; reactions are grouped by the subsystem or pathway that their identifiers have in BiGG, VMH, KEGG or MetaCyc, so a group may be only a fragment of its pathway.

reaction | equation | compartment | EC | gene rule | PMID
Dihydroxyphenylacetaldehyde transport via diffusion (extracellular to periplasm) | 3,4-Dihydroxyphenylacetaldehyde [extracellular space] <-> 3,4-Dihydroxyphenylacetaldehyde [periplasm] | several | - | NMB1429 or NMB2039 | -
3AMP transport via diffusion (extracellular to periplasm) | 3 AMP C10H12N5O7P [extracellular space] <-> 3 AMP C10H12N5O7P [periplasm] | several | - | NMB1429 or NMB2039 | -
3CMP transport via diffusion (extracellular to periplasm) | 3 CMP C9H12N3O8P [extracellular space] <-> 3 CMP C9H12N3O8P [periplasm] | several | - | NMB1429 or NMB2039 | -
LalaDgluMdap (tripeptide) transport via diffusion (extracellular to periplasm) | L-alanine-D-glutamate-meso-2,6-diaminoheptanedioate [extracellular space] <-> L-alanine-D-glutamate-meso-2,6-diaminoheptanedioate [periplasm] | several | - | NMB1429 or NMB2039 | -
3UMP transport via diffusion (extracellular to periplasm) | 3 UMP C9H11N2O9P [extracellular space] <-> 3 UMP C9H11N2O9P [periplasm] | several | - | NMB1429 or NMB2039 | -
4-hydroxyphenylacetaldehyde transport via diffusion (extracellular to periplasm) | 4-Hydroxyphenylacetaldehyde [extracellular space] <-> 4-Hydroxyphenylacetaldehyde [periplasm] | several | - | NMB1429 or NMB2039 | -
LalaDgluMdapDala (pentapeptide) transport via diffusion (extracellular to periplasm) | L-alanine-D-glutamate-meso-2,6-diaminoheptanedioate-D-alanine [extracellular space] <-> L-alanine-D-glutamate-meso-2,6-diaminoheptanedioate-D-alanine [periplasm] | several | - | NMB1429 or NMB2039 | -
5-Dehydro-D-gluconate transport via diffusion (extracellular to periplasm) | 5-Dehydro-D-gluconate [extracellular space] <-> 5-Dehydro-D-gluconate [periplasm] | several | - | NMB1429 or NMB2039 | -
4-aminobutyrate transport via diffusion (extracellular to periplasm) | 4-Aminobutanoate [extracellular space] <-> 4-Aminobutanoate [periplasm] | several | - | NMB1429 or NMB2039 | -
Acetoacetate transport via diffusion (extracellular to periplasm) | Acetoacetate [extracellular space] <-> Acetoacetate [periplasm] | several | - | NMB1429 or NMB2039 | -
Acetaldehyde transport via diffusion (extracellular to periplasm) | Acetaldehyde [extracellular space] <-> Acetaldehyde [periplasm] | several | - | NMB1429 or NMB2039 | -
N-acetyl-D-galactosamine transport via diffusion (extracellular to periplasm) | N-Acetyl-D-galactosamine [extracellular space] <-> N-Acetyl-D-galactosamine [periplasm] | several | - | NMB1429 or NMB2039 | -
N-acetyl-D-glucosamine 1-phosphate transport via diffusion (extracellular to periplasm) | N-Acetyl-D-glucosamine 1-phosphate [extracellular space] <-> N-Acetyl-D-glucosamine 1-phosphate [periplasm] | several | - | NMB1429 or NMB2039 | -
N-Acetyl-D-glucosamine transport via diffusion (extracellular to periplasm) | N-Acetyl-D-glucosamine [extracellular space] <-> N-Acetyl-D-glucosamine [periplasm] | several | - | NMB1429 or NMB2039 | -
N-acetyl-D-mannosamine transport via diffusion (extracellular to periplasm) | N-Acetyl-D-mannosamine [extracellular space] <-> N-Acetyl-D-mannosamine [periplasm] | several | - | NMB1429 or NMB2039 | -
N-acetylmuramate transport via diffusion (extracellular to periplasm) | N-Acetylmuramate [extracellular space] <-> N-Acetylmuramate [periplasm] | several | - | NMB1429 or NMB2039 | -
O-Acetyl-L-serine transport via diffusion (extracellular to periplasm) | O-Acetyl-L-serine [extracellular space] <-> O-Acetyl-L-serine [periplasm] | several | - | NMB1429 or NMB2039 | -
Acetate transport via diffusion (extracellular to periplasm) | Acetate [extracellular space] <-> Acetate [periplasm] | several | - | NMB1429 or NMB2039 | -
Adenine transport via diffusion (extracellular to periplasm) | Adenine [extracellular space] <-> Adenine [periplasm] | several | - | NMB1429 or NMB2039 | -
Agmatine transport via diffusion (extracellular to periplasm) | Agmatine [extracellular space] <-> Agmatine [periplasm] | several | - | NMB1429 or NMB2039 | -
Alpha-ketoglutarate transport via diffusion (extracellular to periplasm) | 2-Oxoglutarate [extracellular space] <-> 2-Oxoglutarate [periplasm] | several | - | NMB1429 or NMB2039 | -
D-alanyl-D-alanine (DalaDala) transport via diffusion (extracellular to periplasm) | D-Alanyl-D-alanine [extracellular space] <-> D-Alanyl-D-alanine [periplasm] | several | - | NMB1429 or NMB2039 | -
L-alanine transport via diffusion (extracellular to periplasm) | L-Alanine [extracellular space] <-> L-Alanine [periplasm] | several | - | NMB1429 or NMB2039 | -
Allose transport via diffusion (extracellular to periplasm) | D-Allose [extracellular space] <-> D-Allose [periplasm] | several | - | NMB1429 or NMB2039 | -
Allantoin transport via diffusion (extracellular to periplasm) | Allantoin [extracellular space] <-> Allantoin [periplasm] | several | - | NMB1429 or NMB2039 | -
AMP transport via diffusion (extracellular to periplasm) | AMP C10H12N5O7P [extracellular space] <-> AMP C10H12N5O7P [periplasm] | several | - | NMB1429 or NMB2039 | -
GlcNAc-anhMurNAc transport via diffusion (extracellular to periplasm) | N-Acetyl-D-glucosamine(anhydrous)N-Acetylmuramic acid [extracellular space] <-> N-Acetyl-D-glucosamine(anhydrous)N-Acetylmuramic acid [periplasm] | several | - | NMB1429 or NMB2039 | -
L-arabinose transport via diffusion (extracellular to periplasm) | L-Arabinose [extracellular space] <-> L-Arabinose [periplasm] | several | - | NMB1429 or NMB2039 | -
L-arginine transport via diffusion (extracellular to periplasm) | L-Arginine [extracellular space] <-> L-Arginine [periplasm] | several | - | NMB1429 or NMB2039 | -
L-ascorbate transport via diffusion (extracellular to periplasm) | L-Ascorbate [extracellular space] <-> L-Ascorbate [periplasm] | several | - | NMB1429 or NMB2039 | -
L-asparagine transport via diffusion (extracellular to periplasm) | L-Asparagine [extracellular space] <-> L-Asparagine [periplasm] | several | - | NMB1429 or NMB2039 | -
Arsenite transport via diffusion (extracellular to periplasm) | Arsenite [extracellular space] <-> Arsenite [periplasm] | several | - | NMB1429 or NMB2039 | -
L-aspartate transport via diffusion (extracellular to periplasm) | L-Aspartate [extracellular space] <-> L-Aspartate [periplasm] | several | - | NMB1429 or NMB2039 | -
Beta-alanine transport via diffusion (extracellular to periplasm) | Beta-Alanine [extracellular space] <-> Beta-Alanine [periplasm] | several | - | NMB1429 or NMB2039 | -
Butanesulfonate transport via diffusion (extracellular to periplasm) | Butanesulfonate [extracellular space] <-> Butanesulfonate [periplasm] | several | - | NMB1429 or NMB2039 | -
Butyrate transport via diffusion (extracellular to periplasm) | Butyrate (n-C4:0) [extracellular space] <-> Butyrate (n-C4:0) [periplasm] | several | - | NMB1429 or NMB2039 | -
Calcium (Ca+2) transport via diffusion (extracellular to periplasm) | ca2 [extracellular space] <-> ca2 [periplasm] | several | 3.6.3.8 | NMB1429 or NMB2039 | -
Cadmium (Cd+2) transport via diffusion (extracellular to periplasm) | Cadmium [extracellular space] <-> Cadmium [periplasm] | several | - | NMB1429 or NMB2039 | -
L-Cysteinylglycine transport via diffusion (extracellular to periplasm) | Cys Gly C5H10N2O3S [extracellular space] <-> Cys Gly C5H10N2O3S [periplasm] | several | - | NMB1429 or NMB2039 | -
Choline transport via diffusion (extracellular to periplasm) | Choline C5H14NO [extracellular space] <-> Choline C5H14NO [periplasm] | several | - | NMB1429 or NMB2039 | -
Citrate transport via diffusion (extracellular to periplasm) | Citrate [extracellular space] <-> Citrate [periplasm] | several | - | NMB1429 or NMB2039 | -
Chloride (Cl-1) transport via diffusion (extracellular to periplasm) | Chloride [extracellular space] <-> Chloride [periplasm] | several | - | NMB1429 or NMB2039 | -
CMP transport via diffusion (extracellular to periplasm) | CMP C9H12N3O8P [extracellular space] <-> CMP C9H12N3O8P [periplasm] | several | - | NMB1429 or NMB2039 | -
CO2 transport via diffusion (extracellular to periplasm) | CO2 [extracellular space] <-> CO2 [periplasm] | several | - | NMB1429 or NMB2039 | -
Cobalt (Co+2) transport via diffusion (extracellular to periplasm) | Co2+ [extracellular space] <-> Co2+ [periplasm] | several | - | NMB1429 or NMB2039 | -
L-carnitine transport via diffusion (extracellular to periplasm) | L-Carnitine [extracellular space] <-> L-Carnitine [periplasm] | several | - | NMB1429 or NMB2039 | -
Cytosine transport via diffusion (extracellular to periplasm) | Cytosine [extracellular space] <-> Cytosine [periplasm] | several | - | NMB1429 or NMB2039 | -
Copper (Cu+2) transport via diffusion (extracellular to periplasm) | cu2 [extracellular space] <-> cu2 [periplasm] | several | - | NMB1429 or NMB2039 | -
Copper (Cu+1) transport via diffusion (extracellular to periplasm) | Cu+ [extracellular space] <-> Cu+ [periplasm] | several | - | NMB1429 or NMB2039 | -
Cyanide transport via diffusion (extracellular to periplasm) | Hydrogen cyanide [extracellular space] <-> Hydrogen cyanide [periplasm] | several | - | NMB1429 or NMB2039 | -
Cyanate transport via diffusion (extracellular to periplasm) | Cyanate [extracellular space] <-> Cyanate [periplasm] | several | - | NMB1429 or NMB2039 | -
D-cysteine transport via diffusion (extracellular to periplasm) | D-Cysteine [extracellular space] <-> D-Cysteine [periplasm] | several | - | NMB1429 or NMB2039 | -
L-cysteine transport via diffusion (extracellular to periplasm) | L-Cysteine [extracellular space] <-> L-Cysteine [periplasm] | several | - | NMB1429 or NMB2039 | -
Cytidine transport via diffusion (extracellular to periplasm) | Cytidine [extracellular space] <-> Cytidine [periplasm] | several | - | NMB1429 or NMB2039 | -
D-lactate transport via diffusion (extracellular to periplasm) | D-Lactate [extracellular space] <-> D-Lactate [periplasm] | several | - | NMB1429 or NMB2039 | -
D-Alanine transport via diffusion (extracellular to periplasm) | D-Alanine [extracellular space] <-> D-Alanine [periplasm] | several | - | NMB1429 or NMB2039 | -
DAMP transport via diffusion (extracellular to periplasm) | DAMP C10H12N5O6P [extracellular space] <-> DAMP C10H12N5O6P [periplasm] | several | - | NMB1429 or NMB2039 | -
1,5-Diaminopentane transport via diffusion (extracellular to periplasm) | 1,5-Diaminopentane [extracellular space] <-> 1,5-Diaminopentane [periplasm] | several | - | NMB1429 or NMB2039 | -
Decanoate transport via diffusion (extracellular to periplasm) | Decanoate (n-C10:0) [extracellular space] <-> Decanoate (n-C10:0) [periplasm] | several | - | NMB1429 or NMB2039 | -
DCMP transport via diffusion (extracellular to periplasm) | DCMP C9H12N3O7P [extracellular space] <-> DCMP C9H12N3O7P [periplasm] | several | - | NMB1429 or NMB2039 | -
2-dehydro-3-deoxy-D-gluconate transport via diffusion (extracellular to periplasm) | 2-Dehydro-3-deoxy-D-gluconate [extracellular space] <-> 2-Dehydro-3-deoxy-D-gluconate [periplasm] | several | - | NMB1429 or NMB2039 | -
DGMP transport via diffusion (extracellular to periplasm) | DGMP C10H12N5O7P [extracellular space] <-> DGMP C10H12N5O7P [periplasm] | several | - | NMB1429 or NMB2039 | -
Deoxyguanosine transport via diffusion (extracellular to periplasm) | Deoxyguanosine [extracellular space] <-> Deoxyguanosine [periplasm] | several | - | NMB1429 or NMB2039 | -
Dihydroxyacetone transport via diffusion (extracellular to periplasm) | Dihydroxyacetone [extracellular space] <-> Dihydroxyacetone [periplasm] | several | - | NMB1429 or NMB2039 | -
DIMP transport via diffusion (extracellular to periplasm) | DIMP C10H12N4O7P [extracellular space] <-> DIMP C10H12N4O7P [periplasm] | several | - | NMB1429 or NMB2039 | -
Deoxyinosine transport via diffusion (extracellular to periplasm) | Deoxyinosine [extracellular space] <-> Deoxyinosine [periplasm] | several | - | NMB1429 or NMB2039 | -
Dimethyl sulfoxide transport via diffusion (extracellular to periplasm) | Dimethyl sulfoxide [extracellular space] <-> Dimethyl sulfoxide [periplasm] | several | - | NMB1429 or NMB2039 | -
Dimethyl sulfide transport via diffusion (extracellular to periplasm) | Dimethyl sulfide [extracellular space] <-> Dimethyl sulfide [periplasm] | several | - | NMB1429 or NMB2039 | -
Dopamine transport via diffusion (extracellular to periplasm) | Dopamine [extracellular space] <-> Dopamine [periplasm] | several | - | NMB1429 or NMB2039 | -
D-serine transport via diffusion (extracellular to periplasm) | D-Serine [extracellular space] <-> D-Serine [periplasm] | several | - | NMB1429 or NMB2039 | -
DTMP transport via diffusion (extracellular to periplasm) | DTMP C10H13N2O8P [extracellular space] <-> DTMP C10H13N2O8P [periplasm] | several | - | NMB1429 or NMB2039 | -
DUMP transport via diffusion (extracellular to periplasm) | DUMP C9H11N2O8P [extracellular space] <-> DUMP C9H11N2O8P [periplasm] | several | - | NMB1429 or NMB2039 | -
Ethanolamine transport via diffusion (extracellular) | Ethanolamine [extracellular space] <-> Ethanolamine [periplasm] | several | - | NMB1429 or NMB2039 | -
Ethanesulfonate transport via diffusion (extracellular to periplasm) | Ethanesulfonate [extracellular space] <-> Ethanesulfonate [periplasm] | several | - | NMB1429 or NMB2039 | -
Ethanol transport via diffusion (extracellular to periplasm) | Ethanol [extracellular space] <-> Ethanol [periplasm] | several | - | NMB1429 or NMB2039 | -
Fructose 6-phosphate transport via diffusion (extracellular to periplasm) | D-Fructose 6-phosphate [extracellular space] <-> D-Fructose 6-phosphate [periplasm] | several | - | NMB1429 or NMB2039 | -
Formaldehyde transport via diffusion (extracellular to periplasm) | Formaldehyde [extracellular space] <-> Formaldehyde [periplasm] | several | - | NMB1429 or NMB2039 | -
Iron (II) transport via diffusion (extracellular to periplasm) | Fe2+ [extracellular space] <-> Fe2+ [periplasm] | several | - | NMB1429 or NMB2039 | -
Iron (III) transport via diffusion (extracellular to periplasm) | Iron (Fe3+) [extracellular space] <-> Iron (Fe3+) [periplasm] | several | - | NMB1429 or NMB2039 | -
Formate transport via diffusion (extracellular to periplasm) | Formate [extracellular space] <-> Formate [periplasm] | several | - | NMB1429 or NMB2039 | -
Fructoselysine transporter via diffusion (extracellular) | Fructoselysine [extracellular space] <-> Fructoselysine [periplasm] | several | - | NMB1429 or NMB2039 | -
D-fructose transport via diffusion (extracellular to periplasm) | D-Fructose [extracellular space] <-> D-Fructose [periplasm] | several | - | NMB1429 or NMB2039 | -
D-fructuronate transport via diffusion (extracellular) | D-Fructuronate [extracellular space] <-> D-Fructuronate [periplasm] | several | - | NMB1429 or NMB2039 | -
L-fucose transport via diffusion (extracellular to periplasm) | L-Fucose [extracellular space] <-> L-Fucose [periplasm] | several | - | NMB1429 or NMB2039 | -
Fumarate transport via diffusion (extracellular to periplasm) | Fumarate [extracellular space] <-> Fumarate [periplasm] | several | - | NMB1429 or NMB2039 | -
D-glucose 1-phosphate transport via diffusion | D-Glucose 1-phosphate [extracellular space] <-> D-Glucose 1-phosphate [periplasm] | several | - | NMB1429 or NMB2039 | -
Glycero-3-phosphocholine transport via diffusion (extracellular to periplasm) | Sn-Glycero-3-phosphocholine [extracellular space] <-> Sn-Glycero-3-phosphocholine [periplasm] | several | - | NMB1429 or NMB2039 | -
Glycero-3-phosphoethanolamine transport via diffusion (extracellular to periplasm) | Sn-Glycero-3-phosphoethanolamine [extracellular space] <-> Sn-Glycero-3-phosphoethanolamine [periplasm] | several | - | NMB1429 or NMB2039 | -
Glycerophoglycerol transport via diffusion (extracellular to periplasm) | Glycerophosphoglycerol [extracellular space] <-> Glycerophosphoglycerol [periplasm] | several | - | NMB1429 or NMB2039 | -
Glycero-3-phospho-1-inositol transport via diffusion (extracellular to periplasm) | Sn-Glycero-3-phospho-1-inositol [extracellular space] <-> Sn-Glycero-3-phospho-1-inositol [periplasm] | several | - | NMB1429 or NMB2039 | -
Glycerophosphserine transport via diffusion (extracellular to periplasm) | Glycerophosphoserine [extracellular space] <-> Glycerophosphoserine [periplasm] | several | - | NMB1429 or NMB2039 | -
Glucose 6-phosphate transport via diffusion (extracellular to periplasm) | D-Glucose 6-phosphate [extracellular space] <-> D-Glucose 6-phosphate [periplasm] | several | - | NMB1429 or NMB2039 | -
D-galactose 1-phosphate transport via diffusion (extracellular to periplasm) | Alpha-D-Galactose 1-phosphate [extracellular space] <-> Alpha-D-Galactose 1-phosphate [periplasm] | several | - | NMB1429 or NMB2039 | -
Beta D-galactose transport via diffusion (extracellular to periplasm) | Beta D-Galactose [extracellular space] <-> Beta D-Galactose [periplasm] | several | - | NMB1429 or NMB2039 | -
L-galactonate transport via diffusion (extracellular to periplasm) | L-Galactonate [extracellular space] <-> L-Galactonate [periplasm] | several | - | NMB1429 or NMB2039 | -
D-galactonate transport via diffusion (extracellular to periplasm) | D-Galactonate [extracellular space] <-> D-Galactonate [periplasm] | several | - | NMB1429 or NMB2039 | -
D-galactarte transport via diffusion (extracellular to periplasm) | D-Galactarate [extracellular space] <-> D-Galactarate [periplasm] | several | - | NMB1429 or NMB2039 | -
D-galactose transport via diffusion (extracellular to periplasm) | D-Galactose [extracellular space] <-> D-Galactose [periplasm] | several | - | NMB1429 or NMB2039 | -
Galactitol transport via diffusion (extracellular to periplasm) | Galactitol [extracellular space] <-> Galactitol [periplasm] | several | - | NMB1429 or NMB2039 | -
D-galacturonate transport via diffusion (extracellular to periplasm) | D-Galacturonate [extracellular space] <-> D-Galacturonate [periplasm] | several | - | NMB1429 or NMB2039 | -
D-glucosamine 6-phosphate transport via diffusion (extracellular to periplasm) | D-Glucosamine 6-phosphate [extracellular space] <-> D-Glucosamine 6-phosphate [periplasm] | several | - | NMB1429 or NMB2039 | -
D-glucosamine transport via diffusion (extracellular to periplasm) | D-Glucosamine [extracellular space] <-> D-Glucosamine [periplasm] | several | - | NMB1429 or NMB2039 | -
Gamma-butyrobetaine transport via diffusion (extracellular to periplasm) | Gamma-butyrobetaine [extracellular space] <-> Gamma-butyrobetaine [periplasm] | several | - | NMB1429 or NMB2039 | -
GDP transport via diffusion (extracellular to periplasm) | GDP C10H12N5O11P2 [extracellular space] <-> GDP C10H12N5O11P2 [periplasm] | several | - | NMB1429 or NMB2039 | -
D-gluconate transport via diffusion (extracellular to periplasm) | D-Gluconate [extracellular space] <-> D-Gluconate [periplasm] | several | - | NMB1429 or NMB2039 | -
D-glucarate transport via diffusion (extracellular to periplasm) | D-Glucarate [extracellular space] <-> D-Glucarate [periplasm] | several | - | NMB1429 or NMB2039 | -
Glucose transport via diffusion (extracellular to periplasm) | D-Glucose [extracellular space] <-> D-Glucose [periplasm] | several | - | NMB1429 or NMB2039 | -
D-glucuronate 1-phosphate transport via diffusion (extracellular to periplasm) | D-Glucuronate 1-phosphate [extracellular space] <-> D-Glucuronate 1-phosphate [periplasm] | several | - | NMB1429 or NMB2039 | -
D-glucuronat transport via diffusion (extracellular to periplasm) | D-Glucuronate [extracellular space] <-> D-Glucuronate [periplasm] | several | - | NMB1429 or NMB2039 | -
L-glutamine transport via diffusion (extracellular to periplasm) | L-Glutamine [extracellular space] <-> L-Glutamine [periplasm] | several | - | NMB1429 or NMB2039 | -
L-glutamate transport via diffusion (extracellular to periplasm) | L-Glutamate [extracellular space] <-> L-Glutamate [periplasm] | several | - | NMB1429 or NMB2039 | -
Glyceraldehyde transport via diffusion (extracellular to periplasm) | D-Glyceraldehyde [extracellular space] <-> D-Glyceraldehyde [periplasm] | several | - | NMB1429 or NMB2039 | -
Glycine betaine transport via diffusion (extracellular to periplasm) | Glycine betaine [extracellular space] <-> Glycine betaine [periplasm] | several | - | NMB1429 or NMB2039 | -
Glycerol-2-phosphate transport via diffusion (extracellular to periplasm) | Glycerol 2-phosphate [extracellular space] <-> Glycerol 2-phosphate [periplasm] | several | - | NMB1429 or NMB2039 | -
Glycerol-3-phosphate transport via diffusion (extracellular to periplasm) | Glycerol 3-phosphate [extracellular space] <-> Glycerol 3-phosphate [periplasm] | several | - | NMB1429 or NMB2039 | -
D-glycerate transport via diffusion (extracellular to periplasm) | glyc_R [extracellular space] <-> glyc_R [periplasm] | several | - | NMB1429 or NMB2039 | -
Glycolate transport via diffusion (extracellular to periplasm) | Glycolate C2H3O3 [extracellular space] <-> Glycolate C2H3O3 [periplasm] | several | - | NMB1429 or NMB2039 | -